Organism: Escherichia coli K-12 MG1655
Location: Cell inner membrane; Multi-pass membrane protein (Probable)
General function: Involved in transmembrane transport
Specific function: Involved in the efflux of sugars. The physiological role may be the detoxification of non-metabolizable sugar analogs. Can transport lactose and glucose

Metabolites:
alpha-Lactose; Hydrogen ion

Gene Ontology:
Component: cell part; integral to membrane; intrinsic to membrane; membrane part
Function: cation transmembrane transporter activity; cation:sugar symporter activity; ion transmembrane transporter activity; solute:cation symporter activity; substrate-specific transmembrane transporter activity; sugar efflux transmembrane transporter activity; sugar:hydrogen symporter activity; transmembrane transporter activity; transporter activity
Process: carbohydrate transport; establishment of localization; transmembrane transport; transport

References:
PMID 9278503, PMID 16738553, PMID 9097040, PMID 10209755, PMID 10438463

Protein: Sugar efflux transporter B (setB, b2170, UniProt P33026)